Pathway: riboflavin biosynthesis
Organism: Clostridium botulinum (strain ATCC 19397 / Type A)

Class: Cofactor biosynthesis

Sub-pathway: 2-hydroxy-3-oxobutyl phosphate from D-ribulose 5-phosphate
Step 1 of 1: 3,4-dihydroxy-2-butanone 4-phosphate synthase, gene ribB (CLB_2882), UniProt A7FXH7, EC 4.1.99.12
  D-ribulose 5-phosphate = (2S)-2-hydroxy-3-oxobutyl phosphate + formate + H(+) [RHEA:18457]
  Cofactors: Mg(2+), Mn(2+)
  Function: Catalyzes the conversion of D-ribulose 5-phosphate to formate and 3,4-dihydroxy-2-butanone 4-phosphate.
  Evidence for the pathway: by sequence model

Sub-pathway: riboflavin from 2-hydroxy-3-oxobutyl phosphate and 5-amino-6-(D-ribitylamino)uracil
Step 1 of 2: 6,7-dimethyl-8-ribityllumazine synthase, gene ribH (CLB_2829), UniProt A7FXC4, EC 2.5.1.78
  (2S)-2-hydroxy-3-oxobutyl phosphate + 5-amino-6-(D-ribitylamino)uracil = 6,7-dimethyl-8-(1-D-ribityl)lumazine + phosphate + 2 H2O + H(+) [RHEA:26152]
  Evidence for the pathway: by sequence model
